4beta-carboxyl motiol + reduced [NADPH--hemoprotein reductase] + O2 = 2alpha-hydroxyl, 4beta-carboxyl motiol + oxidized [NADPH--hemoprotein reductase] + H2O + H(+)
Rhea reaction RHEA:80223

Left side:
- 4beta-carboxyl motiol [4β-carboxyl motiol]: CHEBI:231459; formula C30H47O3, charge -1; SMILES CC(C)[C@H]1CC[C@@H]2[C@]1(C)CC[C@]1(C)C3=CC[C@@H]4[C@](C)(CC[C@H](O)[C@@]4(C)C(=O)[O-])[C@H]3CC[C@@]21C
- reduced [NADPH--hemoprotein reductase]: GENERIC:11964; reactive part FMNH2 (CHEBI:57618)
- O2 [dioxygen]: CHEBI:15379; formula O2, charge 0; SMILES O=O
Right side:
- 2alpha-hydroxyl, 4beta-carboxyl motiol [2α-hydroxyl, 4β-carboxyl motiol]: CHEBI:231460; formula C30H47O4, charge -1; SMILES CC(C)[C@H]1CC[C@@H]2[C@]1(C)CC[C@]1(C)C3=CC[C@@H]4[C@](C)(C[C@@H](O)[C@H](O)[C@@]4(C)C(=O)[O-])[C@H]3CC[C@@]21C
- oxidized [NADPH--hemoprotein reductase]: GENERIC:11965; reactive part FMN (CHEBI:58210)
- H2O [water]: CHEBI:15377; formula H2O, charge 0; SMILES O
- H(+) [hydron]: CHEBI:15378; formula H, charge 1; SMILES [H+]
Reaction SMILES (left to right): [H][C@@]12CC[C@H](C(C)C)[C@@]1(C)CC[C@]1(C)/C3=C/C[C@]4([H])[C@](C)(CC[C@H](O)[C@@]4(C)C(=O)[O-])[C@@]3([H])CC[C@@]21C.CC1=C(C)C=C2C(=C1)NC1=C(NC(=O)NC1=O)N2C[C@H](O)[C@H](O)[C@H](O)COP(=O)([O-])[O-].O=O>>[H][C@@]12CC[C@H](C(C)C)[C@@]1(C)CC[C@]1(C)/C3=C/C[C@]4([H])[C@](C)(C[C@@H](O)[C@H](O)[C@@]4(C)C(=O)[O-])[C@@]3([H])CC[C@@]21C.CC1=C(C)C=C2C(=C1)/N=C1/C(=O)[N-]C(=O)N=C1N2C[C@H](O)[C@H](O)[C@H](O)COP(=O)([O-])[O-].[H]O[H].[H+]
Status: approved, chemically balanced.

Enzymes curated in Swiss-Prot (1 proteins, 1 organisms):
- Polytolypa hystricis (strain UAMH7299): polB, Cytochrome P450 monooxygenase polB (A0A2B7YD52; physiological direction left-to-right; experimental; PMID:36602159)

Literature: PMID:36602159
